A compound

Properties
- Formula: C21H25NO4
- Exact mass: 355.1784
- Mol weight: 355.43

Name of this compound: (-)-Argemonine
KEGG compound C09341
Also called: Argemonine

Cross-references
- CAS: 6901-16-2
- PubChem: 11532
- KNApSAcK: C00001809 C00027899
- NIKKAJI: J82.521B
